Delta-Notch signaling pathway
Canis familiaris pathway, WikiPathways WP1180
This pathway was inferred from Homo sapiens pathway WP61(r20805)] with a 84% conversion rate.
Classified as: Notch signaling pathway

There are 4 Notch receptors in humans (Notch 1-4) that bind to a family of 5 ligands (Jagged 1 and 2 and Delta-like 1-3). The Notch receptors are expressed on the cell surface as heterodimeric proteins and their ligands are also membrane-bound. Signaling through the Notch receptors is triggered by ligand-binding that induces cleavage of the extracellular domain by an ADAM family metalloprotease followed by a cleavage within the transmembrane domain by gamma secretase complex. The second cleavage leads to translocation of the cytosolic domain of Notch receptors into the nucleus. Notch proteins are important in lineage specification and stem cell maintenance. Aberrant Notch signaling has been linked to a number of malignancies including leukemias, lymphomas and carcinomas of the breast, skin, lung, cervix and kidneys.

Source: NetPath http://www.netpath.org/pathways?path_id=NetPath_3

NetPath 3; cellmap:3 - Delta-Notch Signaling Pathway.This cancer signaling pathway is available at Cancer Cell Map (http://cancer.cellmap.org) and NetPath (http://www.netpath.org) and is part of a collaborative project between the Computational Biology Center at Memorial Sloan-Kettering Cancer Center (http://cbio.mskcc.org), PandeyLab at Johns Hopkins University (http://pandeylab.igm.jhmi.edu) and Institute of Bioinformatics (http://www.ibioinformatics.org).  If you use this pathway, you must cite the Cancer Cell Map and NetPath websites until the pathway is published.

http://cancer.cellmap.org, http://www.netpath.org

Steps of the pathway (the order is not curated; it follows the arrows of the diagram):
1. DLL1 -> DLL1 (dashed line)
2. DLL1 -> NOTCH1
3. NOTCH1 is linked to NOTCH3
4. NOTCH1 -> MAML1
5. NOTCH1 -> RBPJ
6. NOTCH1 -> FBXW7
7. NOTCH3 -> SNW1
8. SNW1 -> NCOR2
9. SNW1 -> NCOR1
10. NCOR2 -> NCOR2 (dashed line)
11. NCOR1 -> NCOR1 (dashed line)
12. RBPJ -> FHL1
13. FHL1 -> HIVEP3
14. FHL1 -> RING1
15. FBXW7 -> SKP1
16. SKP1 -> HES1
17. HES1 is linked to D
18. HES1 is linked to HES1
19. HES1 -> HES6
20. HES1 -> HEY2
21. NOTCH2 -> NOTCH2 (dashed line)
22. NOTCH2 is linked to NOTCH2
23. NOTCH4 -> NOTCH4 (dashed line)
24. NOTCH3 -> NOTCH3 (dashed line)
25. NOTCH1 -> NUMBL
26. NOTCH1 -> ITCH
27. NUMBL -> ITCH
28. APP -> NUMBL
29. APP -> NUMB
30. NUMB -> ITCH
31. CNTN1 is linked to ADAM17
32. NOTCH1 -> NOTCH1 (dashed line)
33. NOTCH1 is linked to ICD
34. NOTCH1 -> DTX1
35. ICD is linked to ICD
36. DTX1 -> DTX1 (dashed line)
37. DTX1 -> EP300
38. EP300 is linked to CDK2
39. CDK2 -> ASCL1
40. CUL1 -> FBXW7
41. SMAD1 -> EP300
42. EP300 is linked to RBPJ
43. EP300 -> NCOR2
44. LEF1 is linked to DTX1
45. LEF1 -> CDK2
46. D -> JUN
47. MAPK1 -> TCF3
48. TCF3 -> SKP2
49. MAPK3 (LOC486758) -> TCF3
50. HEY1 -> GATA1
51. LOC478804 (CIRSR) is linked to LOC478804 (CIRSR)
52. LOC478804 (CIRSR) -> LOC475035 (HDAC2)
53. JAK2 -> STAT3
54. LOC475083 (CCN3) -> NOTCH1
55. EGFR is linked to D
56. MFNG -> NOTCH2
57. MFNG is linked to LFNG
58. GSK3B -> NOTCH2
59. ICD is linked to NOTCH2
60. SMAD4 -> SMAD3
61. RELA -> RELA (dashed line)
62. RELA -> NCOR2
63. ICD is linked to NOTCH4
64. ICD is linked to NOTCH1
65. ICD is linked to NOTCH3
66. HES5 -> JAK2
67. TP53 -> HES1
68. SIN3A -> HEY2
69. Translocation -> Translocation (dashed line)

Also drawn, without a connecting line: APH1A; APH1B; PIK3R1; PIK3R2; NCSTN; SKP1; RBX1

Gene products (84): NOTCH1, NOTCH2, NOTCH3, NOTCH4, DLL1, DLL4, JAG1, JAG2, PSEN1, PSEN2, APH1A, APH1B, PSENEN, NCSTN, ADAM10, ADAM17, GSK3B, NUMB, ITCH, APP, NUMBL, PIK3R1, PIK3R2, AKT1, FURIN, CNTN1, CCN3, DTX1, ASCL1, EP300, TP53, LFNG, MFNG, POFUT1, SKP1, FBXW7, HEY1, MAML2, MAML3, MAML1, SNW1, NCOR2, NCOR1, HDAC1, CIRSR, SAP30, HDAC2, SIN3A, HES1, STAT3, JAK2, RELA, NFKBIA, HEY2, TLE1, SMAD3, SMAD4, YY1, CDK2, LEF1, MEF2C, CUL1, SKP2, RBX1, TCF3, LOC486758, MAPK1, WDR12, KAT2B, FHL1, RING1, HIVEP3, SPEN, SMAD1, HES6, GATA1, CNTFR, CNTF, HES5, LCK, JUN, RBPJ, EGF, EGFR

Diagram labels: Accession Number: NetPath 3; cellmap:3; Receptor; Ligand; Molecule in the pathway; GO->PM; PM->CY; Proteins in a complex interaction; Gamma secretase complex; PM->NU; Enzyme complex; Molecular association; (Protein-protein interaction); Reactioin through unknown mechanisms/molecules; CY->NU; Autophosphorylation; NU->CY; Acetylation; Deacetylation; Glycosylation; Methylation; Demethylation; Palmitoylation; Phosphorylation; Dephosphorylation; Proteolytic Cleavage; Sumoylation; Desumoylation; ICD; Ubiquitination; Deubiquitination; Activation; Inhibition; Recruitment; Control; Cytoplasm; Extracellular; Endosome; Endoplasmic reticulum; Golgi apparatus; Mitochondrion; Nucleus; Plasma membrane; -- ICD; Intracellular Domain